Cabergoline
Macaca fascicularis, Comparative Toxicogenomics Database, MeSH D000077465

Interactions in context:
- Cabergoline inhibits the reaction [1-Methyl-4-phenyl-1,2,3,6-tetrahydropyridine results in increased expression of PDYN mRNA] (PMID 9930741)
